Dcaf6 (MGI:MGI:1921356)
Organism: Mus musculus
Type: Gene Ontology causal activity model

Annotated activities:
- Dcaf6 acts causally upstream of or within positive regulation of transcription by RNA polymerase II [sequence orthology: GO_REF:0000008]
- Dcaf6 has transcription coactivator activity [sequence orthology: GO_REF:0000008]
Other statements:
- Dcaf6 (located in nucleus) [sequence orthology: GO_REF:0000008]